mitochondrial splicing suppressor protein 51
KEGG ortholog K17656
Symbol: MSS51

## Functional classification
- KEGG Orthology (KO) > Brite Hierarchies > Protein families: genetic information processing > Mitochondrial biogenesis
- Mitochondrial biogenesis > Mitochondrial DNA transcription, translation, and replication factors > Mitochondrial transcription and translation factors > Other mitochondrial DNA transcription and translation factors
- Mitochondrial biogenesis > Mitochondrial quality control factors > Mitochondrial respiratory chain complex assembly factors > Complex-IV assembly factors

## Genes in model organisms
- Homo sapiens (human): MSS51
- Mus musculus (house mouse): Mss51
- Drosophila melanogaster (fruit fly): CG13458
- Saccharomyces cerevisiae (budding yeast): MSS51
- Rattus norvegicus (rat): Mss51
- Danio rerio (zebrafish): mss51, 103908684
- Schizosaccharomyces pombe (fission yeast): mss51

## References
- Perez-Martinez X et al. Dual functions of Mss51 couple synthesis of Cox1 to assembly of cytochrome c oxidase in Saccharomyces cerevisiae mitochondria. Mol Biol Cell 20:4371-80 (2009) PMID:19710419
- Siep M et al. Mss51p, a putative translational activator of cytochrome c oxidase subunit-1 (COX1) mRNA, is required for synthesis of Cox1p in Saccharomyces cerevisiae. Curr Genet 37:213-20 (2000) PMID:10803883
